Polysialic acid acetylated at O-7 (cpd12561) in ModelSEED biochemistry

formula C12H15NO9R3, charge -1, mass 309.0

KEGG C04505

Formed in:
- Acetyl-CoA + alpha-2,8-Linked polymer of sialic acid <=> CoA + Polysialic acid acetylated at O-7 (rxn06707, EC 2.3.1.136)
- Acetyl-CoA + Poly(sialoside) <=> CoA + Polysialic acid acetylated at O-7 (rxn39467)